Regulon: L10_leader regulon
Species: Bacillus halodurans C-125
Database: RegPrecise 3
Biological process: Ribosome biogenesis
Regulator family: RF00557
Regulog: L10_leader - Bacillales
Regulator type: RNA regulatory element
Size: 2 genes in 1 operons
Method: comparative genomics reconstruction; positions are relative to the first gene's start codon

Regulated operons:
Operon rplJ-rplL
  Element: ACAGGCGTTGAAACA... at -178 (score 83.6)
  rplJ (BH0121): 50S ribosomal protein L10
  rplL (BH0122): LSU ribosomal protein L7/L12 (P1/P2)
